Text mining of the figure suggests these Homo sapiens genes: WNT10B, GRB2, AKT2, AKT1, CTNNB1

Caption: Wnt10b (a) and BIO (b) activate the Wnt/β-catenin pathway through the inactivation of GSK-3βY216 phosphorylation, which results in the nuclear translocation of active β-catenin, stimulation of myogenic genes transcription such as myoD, and inhibition of Srebp-1c transcription (f). Insulin-induced Srebp-1c transcription is mediated by the MAPK pathway in muscle cells. BIO inhibits the MAPK pathway, which could explain the down-regulation of Srebp-1c gene expression (c). In parallel, inactivation of GSK-3βY216 is followed by autophosphorylation of PDK1S241 which phosphorylates Akt1T308 (but not Akt2S473), then the subsequent phosphorylation of AS160S588 induces GLUT4 translocation (e). In contrast, insulin stimulates GLUT4 translocation through the PI3K/Akt2S473/AS160 pathway (d). BIO activates the AMP kinase pathway by phosphorylating AMPK-α1S485, which also induces GLUT4 translocation (e). These results strongly suggest that Wnt signaling, in contrast to insulin signaling, increases glucose transport in both insulin-sensitive and insulin-resistant myotubes through the activation of AMPK-α1 and Akt2/AS160 pathways.
Paper: Activation of Wnt/β-Catenin Signaling Increases Insulin Sensitivity through a Reciprocal Regulation of Wnt10b and SREBP-1c in Skeletal Muscle Cells. Mounira Abiola, et al. PLoS One. 2009;4(12):e8509. PMC2794543, Figure 8
Pathway figure: Activation of Wnt/Beta-Catenin Signaling Increases Insulin Sensitivity through a Reciprocal Regulation of Wnt10b and SREBP-1c in Skeletal Muscle Cells
